A compound

## Properties
  Formula: C22H28N2O4
  Exact mass: 384.2049
  Mol weight: 384.47

This compound is Isorhynchophylline.
KEGG compound C16980

## Cross-references
  CAS: 6859-01-4
  PubChem: 96023466
  KNApSAcK: C00025184
  NIKKAJI: J14.854G
